trichostatin A
Mus musculus, Comparative Toxicogenomics Database, MeSH C012589

Trichostatin A results in increased expression of mRNA:
- Col3a1, Col4a1, Egf, F3, Fgf10, Fgf2, Igf1, Itgb3, Tagln (PMID 23463510)
- Arpp21, Drd2, Pdyn, Penk, Ppp1r1b (PMID 24204683)
- Mir10a, Mir145a, Mir206, Mir214 (PMID 24896083)
- Cyp1a2 (PMID 15252868)
- Dusp1 (PMID 11689710)
- Mgat5b (PMID 24619417)
- Msr1 (PMID 29718165)
- Nes (PMID 19415779)
- Tug1 (PMID 32467232)

Trichostatin A results in increased expression of protein:
- Ctla4, Foxp3, Tnfrsf18 (PMID 19545742)
- Fgf21 (PMID 22338096)
- Ppp1r1b (PMID 24204683)

Trichostatin A results in decreased expression of mRNA:
- Mir128-1, Mir137 (PMID 24896083)
- Scarb1 (PMID 29718165)

Trichostatin A affects the expression of mRNA:
- Rasa1, Rasa2 (PMID 17367762)
- Oprm1 (PMID 17452465)

Trichostatin A results in decreased expression of protein:
- Bcl11b (PMID 24204683)
- Il7r (PMID 19545742)

Trichostatin A affects the localization of protein:
- Brd2 (PMID 25769527)

Trichostatin A results in increased acetylation of protein:
- H3f4 (PMID 11689710)

Trichostatin A results in decreased activity of protein:
- Hdac1 (PMID 32496642)

Trichostatin A results in increased expression of protein modified form:
- Map1lc3b (PMID 29476062)

Trichostatin A results in decreased methylation of gene:
- Nes (PMID 19415779)

Trichostatin A results in increased acetylation of enhancer:
- Nes (PMID 19415779)

Interactions in context:
- trichostatin A inhibits the reaction [Folic Acid results in increased expression of ACTA2 mRNA] (PMID 39617304)
- trichostatin A inhibits the reaction [Folic Acid results in increased expression of ACTA2 protein] (PMID 39617304)
- trichostatin A inhibits the reaction [TGFB1 protein results in increased expression of ACTA2 protein] (PMID 27396813)
- trichostatin A inhibits the reaction [Folic Acid results in decreased expression of ALB protein] (PMID 39617304)
- trichostatin A inhibits the reaction [Dexamethasone results in increased expression of AMPD3 mRNA] (PMID 23946490)
- ATG7 gene mutant form inhibits the reaction [trichostatin A inhibits the reaction [Cisplatin results in increased activity of CASP3 protein]] (PMID 29476062)
- ATG7 gene mutant form inhibits the reaction [trichostatin A inhibits the reaction [Cisplatin results in increased expression of CASP3 protein modified form]] (PMID 29476062)
- ATG7 gene mutant form inhibits the reaction [trichostatin A promotes the reaction [Cisplatin results in increased expression of MAP1LC3B protein modified form]] (PMID 29476062)
- ATG7 gene mutant form inhibits the reaction [trichostatin A results in increased expression of MAP1LC3B protein modified form] (PMID 29476062)
- ATG7 gene mutant form results in decreased susceptibility to trichostatin A (PMID 29476062)
- [[Decitabine co-treated with trichostatin A] affects the methylation of ATP1B2 promoter] which affects the expression of ATP1B2 mRNA (PMID 18836996, 18836996)
- trichostatin A inhibits the reaction [Folic Acid results in increased expression of BAX mRNA] (PMID 39617304)
- trichostatin A inhibits the reaction [BDNF protein results in increased expression of NAB2 protein] (PMID 24204683)
- trichostatin A inhibits the reaction [BDNF protein results in increased expression of PPP1R1B protein] (PMID 24204683)
- trichostatin A inhibits the reaction [IL3 protein promotes the reaction [BRD2 protein binds to CISH promoter]] (PMID 25769527)
- Chloroquine inhibits the reaction [trichostatin A inhibits the reaction [Cisplatin results in increased expression of CASP3 protein modified form]] (PMID 29476062)
- trichostatin A inhibits the reaction [Cisplatin results in increased activity of CASP3 protein] (PMID 29476062)
- trichostatin A inhibits the reaction [Cisplatin results in increased expression of CASP3 protein modified form] (PMID 29476062)
- trichostatin A affects the reaction [Folic Acid affects the expression of CCND1 mRNA] (PMID 39617304)
- trichostatin A inhibits the reaction [[bisphenol A affects the susceptibility to [Lipopolysaccharides co-treated with IFNG protein]] which results in decreased expression of CD36 mRNA] (PMID 29718165)
- trichostatin A inhibits the reaction [enterotoxin B, staphylococcal results in increased expression of CD69 protein] (PMID 24200994)
- trichostatin A inhibits the reaction [Folic Acid results in decreased expression of CDH1 mRNA] (PMID 39617304)
- trichostatin A inhibits the reaction [Folic Acid results in decreased expression of CDH1 protein] (PMID 39617304)
- trichostatin A inhibits the reaction [IL3 protein results in increased expression of CISH mRNA] (PMID 25769527)
- trichostatin A inhibits the reaction [STAT5A gene mutant form results in increased expression of CISH mRNA] (PMID 25769527)
- [Decitabine co-treated with trichostatin A] results in decreased expression of COG8 mRNA (PMID 17524140)
- trichostatin A inhibits the reaction [TGFB1 protein results in increased expression of COL1A1 protein] (PMID 27396813)
- [estradiol dipropionate co-treated with trichostatin A] results in decreased expression of CTNNB1 protein (PMID 15930180)
- trichostatin A promotes the reaction [Tetrachlorodibenzodioxin results in increased expression of CYP1A1 mRNA] (PMID 20116417)
- Tetrachlorodibenzodioxin inhibits the reaction [trichostatin A results in increased expression of CYP1A2 mRNA] (PMID 15252868)
- trichostatin A inhibits the reaction [Folic Acid results in increased expression of DNMT1 mRNA] (PMID 39617304)
- trichostatin A inhibits the reaction [Folic Acid results in increased expression of DNMT3A mRNA] (PMID 39617304)
- trichostatin A inhibits the reaction [Folic Acid results in increased expression of DNMT3B mRNA] (PMID 39617304)
- [[Decitabine co-treated with trichostatin A] affects the methylation of DUSP2 promoter] which affects the expression of DUSP2 mRNA (PMID 18836996, 18836996)
- [estradiol dipropionate co-treated with trichostatin A] results in decreased expression of ESR1 protein (PMID 15930180)
- trichostatin A inhibits the reaction [Folic Acid results in increased expression of FN1 mRNA] (PMID 39617304)
- trichostatin A promotes the reaction [IL3 protein results in increased expression of FOS mRNA] (PMID 25769527)
- [[Decitabine co-treated with trichostatin A] affects the methylation of FOXJ1 promoter] which affects the expression of FOXJ1 mRNA (PMID 18836996, 18836996)
- trichostatin A inhibits the reaction [Dexamethasone results in increased expression of GLUL mRNA] (PMID 23946490)
- [Decitabine co-treated with trichostatin A] results in increased expression of GSTA4 mRNA (PMID 19444856)
- [Decitabine co-treated with trichostatin A] results in increased expression of GSTK1 mRNA (PMID 19444856)
- [Decitabine co-treated with trichostatin A] results in increased expression of GSTO1 mRNA (PMID 19444856)
- [Decitabine co-treated with trichostatin A] results in increased expression of GSTP1 mRNA (PMID 19444856)
- trichostatin A inhibits the reaction [Gentamicins results in decreased acetylation of H2BC4 protein] (PMID 19141081)
- trichostatin A inhibits the reaction [Gentamicins results in decreased acetylation of H4C14 protein] (PMID 19141081)
- trichostatin A inhibits the reaction [Folic Acid results in increased expression of HDAC1 protein] (PMID 39617304)
- trichostatin A affects the reaction [bisphenol A affects the susceptibility to [Lipopolysaccharides co-treated with IFNG protein]] (PMID 29718165)
- trichostatin A inhibits the reaction [[bisphenol A affects the susceptibility to [Lipopolysaccharides co-treated with IFNG protein]] which results in decreased expression of MARCO mRNA] (PMID 29718165)
- trichostatin A inhibits the reaction [[bisphenol A affects the susceptibility to [Lipopolysaccharides co-treated with IFNG protein]] which results in increased expression of IL6 mRNA] (PMID 29718165)
- trichostatin A inhibits the reaction [[bisphenol A affects the susceptibility to [Lipopolysaccharides co-treated with IFNG protein]] which results in increased expression of TNF mRNA] (PMID 29718165)
- trichostatin A inhibits the reaction [enterotoxin B, staphylococcal results in increased secretion of IFNG protein] (PMID 24200994)
- trichostatin A promotes the reaction [[bisphenol A affects the susceptibility to [Lipopolysaccharides co-treated with IFNG protein]] which results in decreased expression of NOS2 mRNA] (PMID 29718165)
- trichostatin A inhibits the reaction [enterotoxin B, staphylococcal results in increased secretion of IL2 protein] (PMID 24200994)
- trichostatin A inhibits the reaction [IL3 protein results in increased expression of MYC mRNA] (PMID 25769527)
- trichostatin A inhibits the reaction [IL3 protein results in increased expression of OSM mRNA] (PMID 25769527)
- trichostatin A inhibits the reaction [enterotoxin B, staphylococcal results in increased secretion of IL6 protein] (PMID 24200994)
- trichostatin A promotes the reaction [Cisplatin results in increased expression of MAP1LC3B protein modified form] (PMID 29476062)
- trichostatin A inhibits the reaction [Folic Acid results in increased expression of MBD4 protein] (PMID 39617304)
- trichostatin A promotes the reaction [Folic Acid results in increased expression of MMP2 mRNA] (PMID 39617304)
- chromium hexavalent ion inhibits the reaction [trichostatin A promotes the reaction [Zinc results in increased expression of MT1 mRNA]] (PMID 21467744)
- trichostatin A promotes the reaction [Zinc results in increased expression of MT1 mRNA] (PMID 21467744)
- [Decitabine co-treated with trichostatin A] results in decreased methylation of NFE2L2 promoter (PMID 26991801)
- [trichostatin A co-treated with Decitabine] results in decreased methylation of NFE2L2 promoter (PMID 31181187)
- [estradiol dipropionate co-treated with trichostatin A] results in decreased expression of PGR protein (PMID 15930180)
- [Decitabine co-treated with trichostatin A] results in decreased expression of RAN mRNA (PMID 17524140)
- [[Decitabine co-treated with trichostatin A] affects the methylation of RPRM promoter] which affects the expression of RPRM mRNA (PMID 18836996, 18836996)
- trichostatin A promotes the reaction [Cisplatin results in decreased phosphorylation of RPS6KB1 protein] (PMID 29476062)
- trichostatin A inhibits the reaction [Dexamethasone results in increased expression of SGK1 mRNA] (PMID 23946490)
- trichostatin A inhibits the reaction [Folic Acid results in decreased expression of SMAD7 mRNA] (PMID 39617304)
- [[Decitabine co-treated with trichostatin A] affects the methylation of SMPD3 promoter] which affects the expression of SMPD3 mRNA (PMID 18836996, 18836996)
- trichostatin A inhibits the reaction [Dexamethasone results in decreased expression of STAR mRNA] (PMID 29902490)
- trichostatin A inhibits the reaction [Dexamethasone results in increased expression of TGM2 mRNA] (PMID 23946490)
- [[Decitabine co-treated with trichostatin A] affects the methylation of TIMP3 promoter] which affects the expression of TIMP3 mRNA (PMID 18836996, 18836996)
- trichostatin A inhibits the reaction [Folic Acid results in decreased expression of TIMP3 mRNA] (PMID 39617304)
- [Decitabine co-treated with trichostatin A] results in increased expression of TJP1 mRNA (PMID 17524140)
- trichostatin A inhibits the reaction [enterotoxin B, staphylococcal results in increased secretion of TNF protein] (PMID 24200994)
- trichostatin A promotes the reaction [Folic Acid results in increased expression of VHL mRNA] (PMID 39617304)
- trichostatin A inhibits the reaction [Folic Acid results in increased expression of VIM mRNA] (PMID 39617304)
- trichostatin A inhibits the reaction [Folic Acid results in increased expression of VIM protein] (PMID 39617304)
- trichostatin A inhibits the reaction [RU24858 inhibits the reaction [Lipopolysaccharides results in increased expression of ZFP36 mRNA]] (PMID 15710351)
- trichostatin A promotes the reaction [Decitabine results in increased expression of ZIC1 mRNA] (PMID 17936758)
- [Decitabine co-treated with trichostatin A] results in increased expression of ZIC3 mRNA (PMID 17524140)

Effects on cell and tissue processes:
- [Niacinamide co-treated with trichostatin A] inhibits the reaction [Lithocholic Acid results in decreased acetyl-CoA carboxylase activity], in Embryo, Mammalian, Fibroblasts (PMID 39695235)
- trichostatin A promotes the reaction [Cisplatin results in increased activation of protein kinase activity], in Kidney (PMID 29476062)
- trichostatin A promotes the reaction [[Cisplatin results in increased activation of protein kinase activity] which results in increased AMP-activated protein kinase activity], in Kidney (PMID 29476062)
- [Niacinamide co-treated with trichostatin A] inhibits the reaction [Lithocholic Acid results in increased AMP-activated protein kinase activity], in Embryo, Mammalian, Fibroblasts (PMID 39695235)
- ATG7 gene mutant form inhibits the reaction [trichostatin A inhibits the reaction [Cisplatin results in increased apoptotic nuclear changes]], in Kidney Tubules, Proximal, Epithelial Cells, Cell Line (PMID 29476062)
- Chloroquine inhibits the reaction [trichostatin A inhibits the reaction [Cisplatin results in increased apoptotic nuclear changes]], in Kidney Tubules, Proximal, Epithelial Cells (PMID 29476062)
- trichostatin A inhibits the reaction [Cisplatin results in increased apoptotic nuclear changes], in Kidney Tubules, Proximal, Epithelial Cells, Cell Line (PMID 29476062)
- trichostatin A results in increased behavioral response to ethanol (PMID 21698166)
- trichostatin A inhibits the reaction [Folic Acid results in increased collagen fibril organization], in Kidney (PMID 39617304)
- ATG7 gene mutant form inhibits the reaction [trichostatin A inhibits the reaction [Cisplatin results in decreased creatinine metabolic process]], in Serum (PMID 29476062)
- ATG7 gene mutant form inhibits the reaction [trichostatin A inhibits the reaction [[Cisplatin results in decreased creatinine metabolic process] which results in increased abundance of Creatinine]], in Serum (PMID 29476062)
- Chloroquine inhibits the reaction [trichostatin A inhibits the reaction [Cisplatin results in decreased creatinine metabolic process]], in Serum (PMID 29476062)
- Chloroquine inhibits the reaction [trichostatin A inhibits the reaction [[Cisplatin results in decreased creatinine metabolic process] which results in increased abundance of Creatinine]], in Serum (PMID 29476062)
- trichostatin A inhibits the reaction [Cisplatin results in decreased creatinine metabolic process], in Serum (PMID 29476062)
- trichostatin A inhibits the reaction [[Cisplatin results in decreased creatinine metabolic process] which results in increased abundance of Creatinine], in Serum (PMID 29476062)
- trichostatin A inhibits the reaction [[Folic Acid affects creatinine metabolic process] which results in increased abundance of Creatinine], in Serum (PMID 39617304)
- trichostatin A results in increased histone H3 acetylation, in Brain, Cell Line (PMID 24619417)
- trichostatin A results in increased histone H3 acetylation, in Bone Marrow, Cell Line (PMID 25769527)
- [trichostatin A results in increased histone H3 acetylation] which results in increased expression of MGAT5B mRNA, in Brain, Cell Line (PMID 24619417)
- 4-(4-((5-(4,5-dimethyl-2-nitrophenyl)-2-furanyl)methylene)-4,5-dihydro-3-methyl-5-oxo-1H-pyrazol-1-yl)benzoic acid inhibits the reaction [trichostatin A results in increased histone H3-K9 acetylation], in Fibroblasts, Cell Line (PMID 20534345)
- trichostatin A inhibits the reaction [Folic Acid results in increased histone H3-K9 acetylation], in Kidney (PMID 39617304)
- trichostatin A results in increased histone H3-K9 acetylation, in Fibroblasts, Cell Line (PMID 20534345)
- trichostatin A results in increased histone H4 acetylation, in Bone Marrow, Cell Line (PMID 25769527)
- 4-(4-((5-(4,5-dimethyl-2-nitrophenyl)-2-furanyl)methylene)-4,5-dihydro-3-methyl-5-oxo-1H-pyrazol-1-yl)benzoic acid inhibits the reaction [trichostatin A results in increased histone H4-K12 acetylation], in Fibroblasts, Cell Line (PMID 20534345)
- trichostatin A results in increased histone H4-K12 acetylation, in Fibroblasts, Cell Line (PMID 20534345)
- [Decitabine co-treated with trichostatin A] results in decreased hypermethylation of CpG island, in Prostate, Cell Line, Tumor (PMID 26991801)
- [[Decitabine co-treated with trichostatin A] results in decreased hypermethylation of CpG island] which results in decreased methylation of NFE2L2 promoter, in Prostate, Cell Line, Tumor (PMID 26991801)
- [Decitabine co-treated with trichostatin A] results in increased hypomethylation of CpG island, in Prostate, Cell Line, Tumor (PMID 29228771)
- [[Decitabine co-treated with trichostatin A] results in increased hypomethylation of CpG island] which results in decreased methylation of NFE2L2 promoter, in Prostate, Cell Line, Tumor (PMID 29228771)
- ATG7 gene mutant form inhibits the reaction [trichostatin A promotes the reaction [Cisplatin results in increased positive regulation of autophagosome assembly]], in Kidney Tubules, Proximal, Epithelial Cells (PMID 29476062)
- trichostatin A promotes the reaction [Cisplatin results in increased positive regulation of autophagosome assembly], in Kidney Tubules, Proximal, Epithelial Cells (PMID 29476062)
- ATG7 gene mutant form inhibits the reaction [trichostatin A results in increased positive regulation of autophagosome maturation], in Kidney Tubules, Proximal, Epithelial Cells, Cell Line (PMID 29476062)
- trichostatin A results in increased positive regulation of autophagosome maturation, in Kidney Tubules, Proximal, Epithelial Cells, Cell Line (PMID 29476062)
- trichostatin A results in decreased positive regulation of convergent extension involved in gastrulation, in Embryoid Bodies (PMID 27693483)
- trichostatin A inhibits the reaction [enterotoxin B, staphylococcal affects positive regulation of interleukin-2 production], in Spleen, T-Lymphocytes, Cells, Cultured (PMID 24200994)
- trichostatin A inhibits the reaction [enterotoxin B, staphylococcal affects positive regulation of interleukin-6 production], in Spleen, T-Lymphocytes, Cells, Cultured (PMID 24200994)
- trichostatin A inhibits the reaction [enterotoxin B, staphylococcal affects positive regulation of T cell activation], in Spleen, T-Lymphocytes, Cells, Cultured (PMID 24200994)
- trichostatin A inhibits the reaction [enterotoxin B, staphylococcal affects positive regulation of T cell cytokine production], in Spleen, T-Lymphocytes, Cells, Cultured (PMID 24200994)
- trichostatin A inhibits the reaction [enterotoxin B, staphylococcal affects positive regulation of tumor necrosis factor production], in Spleen, T-Lymphocytes, Cells, Cultured (PMID 24200994)
- trichostatin A inhibits the reaction [enterotoxin B, staphylococcal affects positive regulation of type II interferon production], in Spleen, T-Lymphocytes, Cells, Cultured (PMID 24200994)
- [Chloroquine results in decreased response to antibiotic] which results in decreased susceptibility to trichostatin A, in Kidney (PMID 29476062)
- ATG7 gene mutant form inhibits the reaction [trichostatin A inhibits the reaction [Cisplatin results in decreased urate metabolic process]], in Serum (PMID 29476062)
- ATG7 gene mutant form inhibits the reaction [trichostatin A inhibits the reaction [[Cisplatin results in decreased urate metabolic process] which results in increased abundance of Urea]], in Serum (PMID 29476062)
- trichostatin A inhibits the reaction [Cisplatin results in decreased urate metabolic process], in Serum (PMID 29476062)
- trichostatin A inhibits the reaction [[Cisplatin results in decreased urate metabolic process] which results in increased abundance of Urea], in Serum (PMID 29476062)
